MNXR148234: atropine acylhydrolase

Reaction: 2 H(+) + tropate + Tropine = atropine + H2O
Mass and charge balanced.
Compounds:
- H(+) (MNXM1; mnx:PROTON), H, charge 1, SMILES [H+]
- tropate (MNXM2872; chebi:17000), C9H9O3, charge -1, SMILES O=C([O-])C(CO)C1=CC=CC=C1
- Tropine (MNXM733340; keggC:C00729), C8H15NO, charge 0, SMILES CN1C2CCC1CC(O)C2
- atropine (MNXM733929; chebi:57858), C17H24NO3, charge 1, SMILES C[NH+]1[C@@H]2CC[C@H]1C[C@@H](OC(=O)C(CO)C1=CC=CC=C1)C2
- H2O (WATER; mnx:WATER), H2O, charge 0, SMILES [H]O[H]
EC numbers: 3.1.1.10 (tropinesterase)

The same reaction in each source database:
- KEGG R03563 (atropine acylhydrolase): Atropine + H2O <=> Tropine + Tropate
